Relations of Homo sapiens RPN2 in Recon X, through Pathway Commons
These relations were computed from reaction records, so a cited paper may support only one of the underlying steps.

RPN2 catalyses a step that follows the step catalysed by ALG8 [PMID 8413235, 9367678].
RPN2 catalyses a step that precedes the step catalysed by DOLPP1 [PMID 12137737]; MOGS [PMID 8413235, 9367678].
RPN2 controls production of dolichyl diphosphate [PMID 8413235, 9367678].
RPN2 is in a complex with DAD1 [PMID 12887896, 14681455, 27085638, 31831667]; DDOST [PMID 12887896, 14681455, 22016385, 27085638, 31831667]; RPN1 [PMID 12887896, 14681455, 22016385, 27085638, 31831667].